Organism: Corynebacterium glutamicum (strain ATCC 13032 / DSM 20300 / JCM 1318 / BCRC 11384 / CCUG 27702 / LMG 3730 / NBRC 12168 / NCIMB 10025 / NRRL B-2784 / 534)

Member: Glycerol-3-phosphate dehydrogenase [NAD(P)+], gene gpsA (Cgl1320), UniProt Q8NQV3, EC 1.1.1.94
  dihydroxyacetone phosphate + NADH + H(+) => sn-glycerol 3-phosphate + NAD(+) [RHEA:11092]
  dihydroxyacetone phosphate + NADPH + H(+) => sn-glycerol 3-phosphate + NADP(+) [RHEA:11096]
  Location: Cytoplasm
  Function: Catalyzes the reduction of the glycolytic intermediate dihydroxyacetone phosphate (DHAP) to sn-glycerol 3-phosphate (G3P), the key precursor for phospholipid synthesis.
  Evidence for the pathway: by sequence model

Pathway: glycerophospholipid metabolism (membrane lipid metabolism) in Corynebacterium glutamicum (strain ATCC 13032 / DSM 20300 / JCM 1318 / BCRC 11384 / CCUG 27702 / LMG 3730 / NBRC 12168 / NCIMB 10025 / NRRL B-2784 / 534).
